L-tryptophan biosynthesis in Bradyrhizobium diazoefficiens (strain JCM 10833 / BCRC 13528 / IAM 13628 / NBRC 14792 / USDA 110)

Class: Amino-acid biosynthesis

Sub-pathway: L-tryptophan from chorismate
Step 2 of 5: Anthranilate phosphoribosyltransferase, gene trpD (blr4809), UniProt P94326, EC 2.4.2.18
  N-(5-phospho-beta-D-ribosyl)anthranilate + diphosphate = 5-phospho-alpha-D-ribose 1-diphosphate + anthranilate [RHEA:11768]
  Cofactors: Mg(2+)
  Evidence for the pathway: by sequence model
Step 3 of 5: N-(5'-phosphoribosyl)anthranilate isomerase, gene trpF (blr0744), UniProt Q89WE6, EC 5.3.1.24
  N-(5-phospho-beta-D-ribosyl)anthranilate = 1-(2-carboxyphenylamino)-1-deoxy-D-ribulose 5-phosphate [RHEA:21540]
  Evidence for the pathway: by sequence model
Step 4 of 5: Indole-3-glycerol phosphate synthase, gene trpC (blr4810), UniProt P94327, EC 4.1.1.48
  1-(2-carboxyphenylamino)-1-deoxy-D-ribulose 5-phosphate + H(+) = (1S,2R)-1-C-(indol-3-yl)glycerol 3-phosphate + CO2 + H2O [RHEA:23476]
Step 5 of 5: Tryptophan synthase alpha chain, gene trpA (blr0746), UniProt Q89WE4, EC 4.2.1.20
  (1S,2R)-1-C-(indol-3-yl)glycerol 3-phosphate + L-serine = D-glyceraldehyde 3-phosphate + L-tryptophan + H2O [RHEA:10532]
  Evidence for the pathway: by sequence model
Step 5 of 5: Tryptophan synthase beta chain, gene trpB (blr0745), UniProt Q89WE5, EC 4.2.1.20
  (1S,2R)-1-C-(indol-3-yl)glycerol 3-phosphate + L-serine = D-glyceraldehyde 3-phosphate + L-tryptophan + H2O [RHEA:10532]
  Cofactors: pyridoxal 5'-phosphate
  Evidence for the pathway: by sequence model
